D-galactose degradation III

Organism: Arabidopsis thaliana
Source: AraCyc 15.0

Reaction steps:
1. α-D-galactose + ATP => H+ + α-D-galactose 1-phosphate + ADP (EC 2.7.1.6; GALACTOKIN-RXN)
   enzyme: galactokinase, encoded by AGK1 (AT3G06580.1); evidence: experimental, PMID 9225860
   enzyme: galactokinase, encoded by AGK1 (AT3G06580.1); Km α-D-galactose 701 µM, α-D-galactose 701 µM; evidence: computational, experimental, PMID 10344205, 9225860, 19509290. Note: The apparent Vmax of the enzyme is 3.5 μM s^-1 μg-1 (α-D-galactose) and 3.3 μM s^-1 μg-1 (ATP). The kcat/Km values were 12.3 s^-1 mM^-1 (α-D-galactose) and 11.8 s^-1 mM^-1 (ATP) [PMID 19509290].
2. H+ + α-D-galactose 1-phosphate + UTP => UDP-α-D-galactose + diphosphate (EC 2.7.7.64, 2.7.7.10; UTPHEXPURIDYLYLTRANS-RXN)
   enzyme: UTP:galactose-1-phosphate uridylyltransferase, encoded by AT5G18200.1; evidence: experimental, PMID 16519510
   enzyme: UDP-D-galactose pyrophosphorylase, encoded by AT5G52560.1; Km α-D-galactose 1-phosphate 270 µM; evidence: experimental, PMID 16757173, 17341835. Note: An activity of 86.9 +/- 2.4 units/mg protein, a kcat of 133 s^-1, and a kcat/Km of 4.9 x 10^5 M^-1 s^-1 was measured for this UDP-sugar formation reaction in the presence of 1 mM of the monosaccharide-1-P and 1 mM UTP [PMID 17341835].
3. UDP-α-D-galactose <=> UDP-α-D-glucose (EC 5.1.3.2; UDPGLUCEPIM-RXN)
   enzyme: UDP-D-glucose/UDP-D-galactose 4-epimerase, encoded by UGE1 (AT1G12780.1); cofactors: NAD+; inhibited by UDP-N-acetyl-α-D-glucosamine, UDP, UDP-α-D-xylose, NADPH, NADH, UDP-α-D-glucuronate, UDP-L-arabinose; Km UDP-α-D-galactose 110 µM, UDP-α-D-glucose 760 µM; evidence: experimental, PMID 8615692, 16644739
   enzyme: UDP-glucose 4-epimerase, encoded by UGE1 (AT1G12780.1); cofactors: NAD+; inhibited by GTP, UDP-α-D-glucuronate (competitive), UDP-L-arabinose (competitive), UDP (competitive), NADH; Km UDP-D-glucose 760 µM; evidence: experimental, PMID 8615692
   enzyme: UDP-glucose 4-epimerase, encoded by AT3G28530.1, AGK1 (AT3G06580.1); evidence: computational
   enzyme: UDP-glucose 4-epimerase, encoded by UGE5 (AT4G10960.1); activated by sodium chloride; inhibited by UDP-L-arabinose (competitive), UDP-N-acetyl-α-D-glucosamine (competitive), UDP (competitive); Km UDP-D-glucose 130 µM; evidence: experimental, PMID 16644739
   enzyme: UDP-glucose 4-epimerase, encoded by UGE4 (AT1G64440.1); activated by NAD+; inhibited by NADH (competitive), sodium chloride; Km UDP-D-glucose 560 µM; evidence: experimental, PMID 16644739
   enzyme: UDP-glucose 4-epimerase, encoded by UGE2 (AT4G23920.1); activated by NAD+, sodium chloride; inhibited by UDP (competitive), UDP-L-arabinose (competitive), UDP-N-acetyl-α-D-glucosamine (competitive); Km UDP-D-glucose 90 µM; evidence: experimental, PMID 16644739
   enzyme: UDP-glucose 4-epimerase, encoded by UGE3 (AT1G63180.1); Km UDP-D-glucose 190 µM; evidence: experimental, PMID 16644739

Genes (9): GALK, AT5G18200, USP, UGE1, AT3G28530, UGE5, RHD1, UGE2, UGE3

Identifier: PWY-3821
Synonyms: UDP-D-galatose biosynthesis (from D-galactose)
Pathway class: Detoxification
Evidence: experimental
References: PMID 12419184, 15134748

Summary:
General Information:

Even at low concentrations, free galactose and its derivatives are toxic to plants. This has been shown to be due to the inhibition of incorporation of glucose into cellulose, which in turns results in an inhibition of elongation of growth. However the molecular basis galactose toxicity is unclear. Feeding inhibitory concentrations of external galactose to intact roots is linked to an increase in galactose-1-phosphate but a decrease of UDP-galactose. It was shown that galactose-1-phosphate can act as a competitive inhibitor of UTP:glucose-1-phosphate uridyl transferase thereby inhibiting the formation of UDP-glucose, a precursor of cellulose biosynthesis (note that it was subsequently argued that the concentration of galactose-1-phosphate used in the experiment is unlikely to be physiological [PMID 9225860]. Other studies using galactose-resistant cell lines offered UDP-galactose as the main toxic metabolite (resistant lines were characterized by increased levels of UDP-galactose-4-epimerase). Irrespective of the exact mode of toxicity, plants must exercise a tight control over the levels of free galactose and its phosphorylated derivatives. Although galactose degradation is often understood to occur via the transfer of the UDP moiety of UDP-glucose to galactose-1-phosphate to form UDP-galactose (Leloir pathway, see galactose degradation I (Leloir pathway)), the degradation of galactose has also been shown in plants to occur via the conversion of galactose-1-phosphate to UDP-galactose by an uridyltransferase using UTP as uridine diphosphate source. The uridylation of galactose-1-phosphate is followed by the epimerization of UDP-galactose into UDP-glucose which is thought to play a central role as 'branch point' metabolite (formation of glucose-1-phosphate for energy needs, synthesis of transportable sucrose, or cell-wall synthesis in developing seedlings).
